L-tryptophan biosynthesis in Francisella tularensis subsp. holarctica (strain LVS)

Class: Amino-acid biosynthesis

Sub-pathway: L-tryptophan from chorismate
Step 5 of 5: Tryptophan synthase alpha chain, gene trpA (FTL_0098), UniProt Q2A5V4, EC 4.2.1.20
  (1S,2R)-1-C-(indol-3-yl)glycerol 3-phosphate + L-serine = D-glyceraldehyde 3-phosphate + L-tryptophan + H2O [RHEA:10532]
  Function: The alpha subunit is responsible for the aldol cleavage of indoleglycerol phosphate to indole and glyceraldehyde 3-phosphate.
  Evidence for the pathway: by sequence model
Step 5 of 5: Tryptophan synthase beta chain, gene trpB (FTL_0099), UniProt Q2A5V3, EC 4.2.1.20
  (1S,2R)-1-C-(indol-3-yl)glycerol 3-phosphate + L-serine = D-glyceraldehyde 3-phosphate + L-tryptophan + H2O [RHEA:10532]
  Cofactors: pyridoxal 5'-phosphate
  Evidence for the pathway: by sequence model
